LRP5/6 (low density lipoprotein receptor-related proteins 5/6)
Signalling relations curated in SPIKE. Organism: Homo sapiens.
a transmembrane low-density lipoprotein receptor that binds and internalizes ligands in the process of receptor-mediated endocytosis. This protein also acts as a co-receptor with Frizzled protein family members for transducing signals by Wnt proteins 

- Family with members: LRP6, LRP5
- Upstream: DKK1 inhibits (-) LRP5/6 by physical interaction [Zorn 2001, PMID 11516963]
- Upstream: SOST inhibits (-) LRP5/6 by physical interaction [Li 2005, PMID 15778503] [Moester 2010, PMID 20473488]
- Upstream: DKKs inhibits (-) LRP5/6. Extracted automatically from Kegg XML filespath:hsa04310 [Zorn 2001, PMID 11516963] [Pannone 2010, PMID 20811686]
- Downstream: LRP5/6 inhibits (-) GSK3B by physical interaction [Del Valle-Perez 2011, PMID 21606194]